Organisms with evidence: Arabidopsis thaliana
Source: PlantCyc 17.0

Reactions in order:
1. chlorophyllide b + phytyl pyrophosphate + 2 H+ => chlorophyll b + pyrophosphate (EC 2.5.1.62)
   enzyme: chlorophyll synthetase [Arabidopsis thaliana], encoded by G4 (AT3G51820); evidence: PMID 8552034. Note: The Arabidopsis gene G4 was isolated from etiolated seedlings, and shown to encode for an enzyme with chlorophyll synthetase activity when heterologously expressed in E. coli. The enzyme catalyzes the esterification of both chlorophyllides a and b with identical efficiency. However their esterification was shown to occur faster in the presence of geranylgeranyl pyrophosphate (GGPP) than phytyl pyrophosphate (PhyPP). The following values were assessed for the initial esterification: 8.5 pmol.min^-1.mg^-1 protein for ChlaGG and ChlbGG, and only 3.0 and 4.0 pmol.min^-1.mg^-1 protein for ChlaPhy and ChlbPhy, respectively. The esterification continued with both GGPP and PhyPP until about 90% of the substrates were esterified (20-40 min for GGPP and 40-60 min for PhyPP). The reactions stopped after about 60 min, at which time no significant difference in the yield of products esterified with PP and Phy was detectable.
   follows step 7
2. chlorophyll b + NAD(P)H => 71-hydroxychlorophyll a + NAD(P)+ (EC 1.1.1.294)
   enzyme: chlorophyll b reductase [Arabidopsis thaliana], encoded by AT5G04900; evidence: PMID 18778405, 19403948. Note: The NOL enzyme was predicted to act as a chlorophyll b reductase based on it similarity to an experimentally characterized chlorophyll b reductase from rice. Enzyme assays performed in vitro with purified recombinant NOL confirm the ability of this enzyme to convert chlorophyll b into 7-hydroxy-chlorophyll a. Consistent with this finding, nol mutants retain slightly higher levels of chlorophyll b than wild-type plants during dark-induced senescence. Mutations in a related gene, NYC1, (AT4G13250), which cause a stronger defect in chlorophyll b degradation, also appear to stabilize LHCII (light harvesting complex II). Notably, Lhcb proteins persist at higher levels in dark-treated nyc1 mutants than in wild-type plants. Although this phenotype was not observed in nol single mutants, nol/nyc1 double mutants also have higher levels of Lhcb proteins than wild type plants subjected to dark tratement. These observations suggest that NYC1 and the NOL chlorophyll b reductase may work together to promote the breakdown and removal of chlorophyll b from LHCII to facilitate its degradation. Two additional pieces of evidence support this hypothesis. First, the rice homologs of these Arabidopsis enzymes have been shown to interact in vitro. Second, NOL is capable of acting on chlorophyll b that is bound to LHCII trimers (before they are degraded). NOL acts quite well on chlorophyll b in vitro, but it can also reduce the formyl group on a number of related compounds, namely chlorophyllide b, pheophytin b, and pheophorbide b under these conditions.
   enzyme: chlorophyll b reductase [Arabidopsis thaliana], encoded by AT4G13250; evidence: PMID 19403948. Note: The NYC1 enzyme is believed to act as a chlorophyll b reductase based on it similarity to two chlorophyll b reductases in rice [PMID 17416733, 18778405] and based on its mutant phenotype. nyc1 mutants retain higher levels of chlorophyll b than wild-type plants during dark-induced senescence. This failure to degrade chlorophyll b appears to stabilize LHCII (light harvesting complex II), as well, and Lhcb proteins persist at higher levels in dark-treated nyc1 mutants than in wild-type plants. NYC1 and the NOL chlorophyll b reductase may work together to promote the breakdown and removal of chlorophyll b from LHCII to facilitate its degradation. Although the enzymatic activity of NYC1 was not tested in vitro, the related enzyme NOL (AT5G04900) can act on a number of related compounds, namely chlorophyllide b, pheophytin b, and pheophorbide b under these conditions. Based on its function, this enzyme is expected to localize to the chloroplast.
   enzyme: chlorophyll(ide) b reductase [Hordeum vulgare], gene not recorded; located in chloroplast thylakoid membrane; evidence: PMID 9857045, 16669755, 19403948. Note: The reduction of chlorophyllide b in etioplasts of barley (Hordeum vulgare) was investigated in detail. In intact etioplasts, the reduction proceeds to chlorophyllide a or, if incubated together with phytyl diphosphate, to chlorophyll a. In lysed etioplasts supplied with NADPH, the reduction stops at the intermediate step of 71-hydroxychlorophyll a. However, the final reduction is achieved when reduced ferredoxin is added to the lysed etioplasts, suggesting that ferredoxin is the natural cofactor for hydroxy-chlorophyll(ide) a reductase. At the time that this barley chlorophyll(ide) b redutase was characterized in 2007, the enzymes and genes associated with chlorophyll b reduction had not been molecularly identified, but subsequent studies have identified comparable enzymes and the genes that encode them in rice [PMID 17416733, 18778405] and Arabidopsis.
3. 71-hydroxychlorophyll a + 2 reduced ferredoxin [iron-sulfur] cluster + 2 H+ => chlorophyll a + 2 oxidized ferredoxin [iron-sulfur] cluster + H2O (EC 1.17.7.2)
   enzyme: 71-hydroxychlorophyll a reductase [Arabidopsis thaliana], encoded by HCAR (AT1G04620); located in chloroplast; evidence: PMID 21934147. Note: HCAR is a 7¹-hydroxychlorophyll a reductase based both on the elevated levels of71-hydroxychlorophyll a that can be detected in hcar mutants and on enzyme assays performed using recombinant protein expressed in E.coli. HCAR localizes to the chloroplast and a truncated version of the protein lacking the putative transit sequence was used for the enzyme assays. HCAR appears to associate with FAD and with an iron-sulfur cluster of undetermined stoichiometry to date. The difficult reductive elimination of a hydroxyl group reaction that is catalyzed by this enzyme appears to require the use of ferredoxin as a reducing agent.
   enzyme: hydroxy-chlorophyll(ide) a reductase [Hordeum vulgare], gene not recorded; evidence: PMID 9857045, 16669755. Note: The reduction of chlorophyllide b in etioplasts of barley (Hordeum vulgare) was investigated in detail. In intact etioplasts, the reduction proceeds to chlorophyllide a or, if incubated together with phytyl diphosphate, to chlorophyll a. In lysed etioplasts supplied with NADPH, the reduction stops at the intermediate step of 71-hydroxychlorophyll a. However, the final reduction is achieved when reduced ferredoxin is added to the lysed etioplasts, suggesting that ferredoxin is the natural cofactor for hydroxy-chlorophyll(ide) a reductase. As of November 2007, the enzymes and genes associated with chlorophyll b reduction have not been molecularly identified.
4. chlorophyll a + pyrophosphate <=> chlorophyllide a + phytyl pyrophosphate + H+ (EC 2.5.1.62)
   enzyme: chlorophyll synthase [Oryza sativa], encoded by LOC_Os05g28200.1 (LOC_OS05G28200); evidence: PMID 17535821. Note: Chlorophyll (Chl) synthase catalyzes esterification of chlorophyllide to complete the last step of Chl biosynthesis. A rice (Oryza Sativa) Chl-deficient mutant, yellow-green leaf1 (ygl1), have been isolated, showing yellow-green leaves in young plants with decreased Chl synthesis, increased level of tetrapyrrole intermediates, and delayed chloroplast development. Genetic analysis demonstrated that the phenotype of ygl1 was caused by a recessive mutation in a nuclear gene. The ygl1 locus was mapped to chromosome 5 and isolated by map-based cloning. Sequence analysis revealed that it encodes the Chl synthase and its identity was verified by transgenic complementation. A missense mutation was found in a highly conserved residue of YGL1 in the ygl1 mutant, resulting in reduction of the enzymatic activity. YGL1 is constitutively expressed in all tissues, and its expression is not significantly affected in the ygl1 mutant. Interestingly, the mRNA expression of the cab1R gene encoding the Chl a/b-binding protein was severely suppressed in the ygl1 mutant. Moreover, the expression of some nuclear genes associated with Chl biosynthesis or chloroplast development was also affected in ygl1 seedlings. These results indicate that the expression of nuclear genes encoding various chloroplast proteins might be feedback regulated by the level of Chl or Chl precursors.
   enzyme: chlorophyll synthetase [Avena sativa], encoded by Chl G; evidence: PMID 11501754, 7408876. Note: The Avena sativa gene ChlG was isolated from four days-old etiolated seedlings, and shown to encode for an enzyme with chlorophyll synthetase activity when heterologously expressed in E. coli. The enzyme catalyzes the esterification of chlorophyllides a (chlorophyllide b not tested)with either geranylgeranyl pyrophosphate (GGPP) or phytyl pyrophosphate (PhyPP). Avena etioplast membrane preparations were shown to accept not only the diphosphates GGPP and PhyPP but also the monophosphates GGMP and PhyMP, and the non-phosphorylated alcohols geranylgeraniol and phytol (in the presence of ATP). Comparatively, the recombinant enzyme did not accept the free alcohols even with large excess of ATP in the assay. Mg2+ was shown to be required for enzyme activity and is tightly bound to the enzyme.
   enzyme: chlorophyll synthetase [Arabidopsis thaliana], encoded by G4 (AT3G51820); evidence: PMID 8552034. Note: The Arabidopsis gene G4 was isolated from etiolated seedlings, and shown to encode for an enzyme with chlorophyll synthetase activity when heterologously expressed in E. coli. The enzyme catalyzes the esterification of both chlorophyllides a and b with identical efficiency. However their esterification was shown to occur faster in the presence of geranylgeranyl pyrophosphate (GGPP) than phytyl pyrophosphate (PhyPP). The following values were assessed for the initial esterification: 8.5 pmol.min^-1.mg^-1 protein for ChlaGG and ChlbGG, and only 3.0 and 4.0 pmol.min^-1.mg^-1 protein for ChlaPhy and ChlbPhy, respectively. The esterification continued with both GGPP and PhyPP until about 90% of the substrates were esterified (20-40 min for GGPP and 40-60 min for PhyPP). The reactions stopped after about 60 min, at which time no significant difference in the yield of products esterified with PP and Phy was detectable.
5. chlorophyllide a + dioxygen + NADPH + H+ => 71-hydroxychlorophyllide a + H2O + NADP+ (EC 1.13.12.14)
   enzyme: chlorophyllide a oxygenase [Arabidopsis thaliana], encoded by CAO (AT1G44446); evidence: PMID 16537436, 10468639, 10758481, 16113212. Note: The Arabidopsis thaliana enzyme, encoded by the AtCAO gene, was shown through the study of Arabidopsis mutants to be involved in the biosynthesis of chlorophyll b. Although the protein was initially thought to be a chlorophyll a oxygenase, it was recently shown to catalyze the hydrozylation of chlorophyllide a rather than that of chlorophyll a and has therefore been termed chlorophyllide a oxygenase (CAO). This enzyme catalyzes an unusual two-step monooxygenase conversion of chlorophyllide a to chlorophyllide b via 7-OH-chlorophyllide a. Small amounts of this compound were detected when the recombinant CAO was expressed in E. coli. No trace of b-compounds were found when chlorophyll a and protochlorophyllide a were used as substrates with the recombinant enzyme. Study of the AtCAO mutants shown that Rieske-, as well as the mononuclear non-heme Fe-binding sites are important for proper gene function. Partial deletion of AtCAO results in the complete absence of chlorophyll b.
   enzyme: chlorophyllide-a monooxygenase [Chlamydomonas reinhardtii], encoded by Cre01.g043350; located in plastid inner membrane, chloroplast thylakoid membrane
6. 71-hydroxychlorophyllide a + dioxygen + NADPH + H+ => 71-dihydroxychlorophyllide a + H2O + NADP+ (EC 1.13.12.14)
   enzyme: chlorophyllide b reductase [Arabidopsis thaliana], encoded by AT5G04900; evidence: PMID 18778405, 19403948. Note: The NOL enzyme was predicted to act as a chlorophyll b reductase based on it similarity to an experimentally characterized chlorophyll b reductase from rice. Enzyme assays performed in vitro with purified recombinant NOL confirm the ability of this enzyme to convert chlorophyll b into 7-hydroxy-chlorophyll a. Consistent with this finding, nol mutants retain slightly higher levels of chlorophyll b than wild-type plants during dark-induced senescence. Mutations in a related gene, NYC1, (AT4G13250), which cause a stronger defect in chlorophyll b degradation, also appear to stabilize LHCII (light harvesting complex II). Notably, Lhcb proteins persist at higher levels in dark-treated nyc1 mutants than in wild-type plants. Although this phenotype was not observed in nol single mutants, nol/nyc1 double mutants also have higher levels of Lhcb proteins than wild type plants subjected to dark tratement. These observations suggest that NYC1 and the NOL chlorophyll b reductase may work together to promote the breakdown and removal of chlorophyll b from LHCII to facilitate its degradation. Two additional pieces of evidence support this hypothesis. First, the rice homologs of these Arabidopsis enzymes have been shown to interact in vitro. Second, NOL is capable of acting on chlorophyll b that is bound to LHCII trimers (before they are degraded). NOL acts quite well on chlorophyll b in vitro, but it can also reduce the formyl group on a number of related compounds, namely chlorophyllide b, pheophytin b, and pheophorbide b under these conditions.
   enzyme: chlorophyllide a oxygenase [Arabidopsis thaliana], encoded by CAO (AT1G44446); evidence: PMID 16537436, 10468639, 10758481, 16113212. Note: The Arabidopsis thaliana enzyme, encoded by the AtCAO gene, was shown through the study of Arabidopsis mutants to be involved in the biosynthesis of chlorophyll b. Although the protein was initially thought to be a chlorophyll a oxygenase, it was recently shown to catalyze the hydrozylation of chlorophyllide a rather than that of chlorophyll a and has therefore been termed chlorophyllide a oxygenase (CAO). This enzyme catalyzes an unusual two-step monooxygenase conversion of chlorophyllide a to chlorophyllide b via 7-OH-chlorophyllide a. Small amounts of this compound were detected when the recombinant CAO was expressed in E. coli. No trace of b-compounds were found when chlorophyll a and protochlorophyllide a were used as substrates with the recombinant enzyme. Study of the AtCAO mutants shown that Rieske-, as well as the mononuclear non-heme Fe-binding sites are important for proper gene function. Partial deletion of AtCAO results in the complete absence of chlorophyll b.
   enzyme: 71-hydroxychlorophyllide a monooxygenase [Chlamydomonas reinhardtii], encoded by Cre01.g043350; located in plastid inner membrane, chloroplast thylakoid membrane
7. 71-dihydroxychlorophyllide a => chlorophyllide b + H2O (spontaneous)

Genes (8): G4, AT5G04900, AT4G13250, HCAR, LOC_Os05g28200.1, Chl G, CAO, Cre01.g043350

Pathway name: chlorophyll cycle

Identifier: PWY-5068
Pathway class: Chlorophyll a Biosynthesis
Linked pathways: phytyl pyrophosphate -> phytyl pyrophosphate biosynthesis; chlorophyllide a -> 3,8-divinyl-chlorophyllide a biosynthesis I (aerobic, light-dependent)
References: PMID 16228557, 12223596, 8576141

Summary:
General Information: Chlorophyll a (Chla) and chlorophyll b (Chlb) are the light harvesting pigments that function to capture photons and transfer them to the reaction centers. Chla and Chlb share the same structure except for the side chain at C-7 which is a methyl group in Chla and a formyl group in Chlb. Whereas the biosynthesis of Chla has been widely reported (see chlorophyll a biosynthesis I and chlorophyll a biosynthesis II), that of Chlb has been more elusive. Although it has long been known that Chla appears before Chlb when chlorophyll synthesis begins, little was known of the formation of the formyl group of Chlb. The discovery of the chlorophyllide a oxidase (CAO) showed that this enzyme was sufficient for the transition of a- to b-type chlorophyll pigments [PMID 10758481, 10468639]. The subsequent reduction of Chlb, back to Chla (and its hydrolysis to chlorophyllide a) suggested the existence of a cyclic pathway for chlorophylls interconversion [PMID 8576141, 16228557].
